Left side:
- 1-O-alkyl-3-acyl-sn-glycerol [1-alkyl-3-acyl-sn-glycerol]: CHEBI:77274; formula C4H6O4R2, charge 0; SMILES [1*]OC[C@@H](O)COC([3*])=O
- H2O [water]: CHEBI:15377; formula H2O, charge 0; SMILES O
Right side:
- a 1-O-alkyl-sn-glycerol [1-O-alkyl-sn-glycerol]: CHEBI:15850; formula C3H7O3R, charge 0; SMILES *OC[C@@H](O)CO
- a fatty acid [fatty acid anion]: CHEBI:28868; formula CO2R, charge -1; SMILES *C(=O)[O-]
- H(+) [hydron]: CHEBI:15378; formula H, charge 1; SMILES [H+]
Reaction SMILES (left to right): [1*]OC[C@@H](O)COC([3*])=O.[H]O[H]>>*OC[C@@H](O)CO.*C(=O)[O-].[H+]
Status: approved, chemically balanced.

Literature: PMID:4854401

These participants make up RHEA:44944: 1-O-alkyl-3-acyl-sn-glycerol + H2O = a 1-O-alkyl-sn-glycerol + a fatty acid + H(+)
